Organism: Homo sapiens
Source: Vesiclepedia, tissue

Members (374):
- ABHD14B, ACLY, ACO1, ACP3, ACTA2, ADAM7, ADAM9, ADGRG2, AK1, AKR1B1, ALB, ALDH1A3, ALDH9A1, ALDOA, ALPL, ANO6, ANO7, ANPEP, ANXA1, ANXA11, ANXA2, ANXA3, ANXA4, ANXA5, ANXA7, APOC3, APOD, AQP5, ARRDC1, ATP11B, ATP1A2, ATP1A4, ATP2B3, ATP6AP1, ATP6V0A1, ATP8A1, ATP8B1, ATP9A, AZGP1, BAIAP2, BASP1, BCAS1, BSG, C11orf52, C2orf72, CA4, CACNA2D1, CAMP, CAPG, CAPN5
- CAPZA1, CBR1, CCT4, CCT8, CD14, CD151, CD177, CD38, CD47, CD55, CD58, CD59, CD63, CD9, CDC42, CHMP1B, CHMP2A, CHMP2B, CHMP4B, CHMP5, CIB1, CKAP5, CKB, CLIC1, CLPSL1, CLTC, CLU, CMPK1, CNDP2, CNP, COL4A5, COLEC12, CPM, CPO, CRISP1, CRISPLD2, CRYZ, CST3, CTNNB1, CYFIP1, DCD, DCXR, DDAH1, DDAH2, DEFB126, DNAJB2, DOP1B, DPP4, DSP, DST
- EDIL3, EEF1A1, EIF5A, ELAPOR1, ELSPBP1, ENO1, ENPP3, ENTPD3, EPHX2, EXD2, EZR, FAM43A, FASN, FBXL20, FERMT2, FKBP1A, FLG, FLOT1, FLOT2, FNTA, FOLH1, GAPDH, GCLC, GDI2, GGT1, GLIPR1L1, GLIPR2, GMPPA, GMPR, GNA11, GNA13, GNAI1, GNAI3, GNAQ, GNAS, GNB1, GNB2, GNG12, GNG4, GNG5, GP2, GPC4, GPI, GPRC5C, GSTO1, GSTP1, HCK, HDLBP, HEBP1, HPRT1
- HRNR, HSP90AA1, HSPA1A, HSPA1B, HSPA8, IDH1, IFITM1, INPP5A, IQGAP2, ITCH, KDM2A, KIAA1671, KIF5B, KLK3, KRT1, KRT10, KRT14, KRT16, KRT2, KRT25, KRT9, LAMP1, LAMP2, LANCL1, LCP1, LDHA, LDHB, LDHC, LELP1, LGALS3, LGALS3BP, LIN7C, LRATD1, LRRC47, LSAMP, LSR, LTF, LY6K, MAL2, MAN1B1, MAP2K2, MARCKS, MARCKSL1, MDH1, MEAK7, MEGF9, MFGE8, MGAM, MGRN1, MIF
- MLPH, MME, MPI, MT1E, MT1F, MT1G, MYH9, MYO1B, MYO1C, MYO1D, MYO5B, MYOF, NCALD, NCKAP1, NDRG1, NHERF1, NHERF2, NIBAN1, NPC2, NPDC1, NT5E, P2RX4, PACSIN3, PCBP1, PCYT2, PDCD6IP, PEBP1, PEPD, PFN1, PFN2, PGAM1, PGAP6, PGK1, PGK2, PGM3, PHGDH, PHPT1, PIP, PITPNM2, PKM, PLPP1, PLSCR1, PLSCR3, PM20D2, PODXL, PPIA, PPME1, PPP2R1A, PRDX1, PRDX2
- PRDX5, PRDX6, PRKAR2A, PRKCD, PRKG2, PRNP, PROM2, PRSS8, PSMC5, PTGR1, PTPRJ, PTTG1IP, RAB14, RAB1A, RAB27A, RAB27B, RAB35, RAB39B, RAB3B, RAB3D, RAB5A, RAB5C, RAB6A, RAB8A, RAB8B, RAC1, RALB, RAP1A, REPS2, RHOG, RNH1, RPS27A, RRAS, RRAS2, S100A11, SARG, SDCBP, SEMG1, SEMG2, SERINC1, SERINC5, SERPINA5, SGTA, SH3BP4, SI, SLC15A2, SLC26A2, SLC26A3, SLC2A3, SLC2A5
- SLC30A4, SLC34A2, SLC44A2, SLC44A4, SLC52A3, SLC5A1, SLC7A4, SLCO2A1, SMPDL3B, SNAP23, SORD, SORT1, SPINK2, SPINT1, SPINT3, SPTBN2, SRCAP, SRI, STAT3, STEAP4, STOM, STXBP2, SUCLG2, SYT7, SYTL1, TBC1D10A, TBCB, TECPR1, TGM4, TKFC, TLN1, TMBIM1, TMC5, TMED2, TMEM106B, TMEM30A, TMEM63A, TMPRSS2, TNFRSF10C, TPI1, TSG101, TSPAN31, TSPAN6, TSPAN7, TSPAN8, TSPAN9, TUBA1A, TUBB2A, TXNL1, UBL3
- UNC80, USP14, USP54, VAT1, VCL, VCP, VPS28, VPS37B, VPS37C, WDR1, WDR48, WFDC2, WFDC8, YBX1, YES1, YWHAB, YWHAE, YWHAG, YWHAQ, YWHAZ, ZBTB32, ZC3HAV1, ZDHHC2, ZG16B

Category: Seminal plasma 